# De novo purine biosynthesis, PRPP + glutamine => IMP
KEGG module M00048
Class: Pathway modules > Nucleotide metabolism > Purine metabolism

## Reaction steps
1) 5-Phospho-alpha-D-ribose 1-diphosphate + L-Glutamine => 5-Phosphoribosylamine. 5-Phosphoribosylamine + Diphosphate + L-Glutamate <=> L-Glutamine + 5-Phospho-alpha-D-ribose 1-diphosphate + H2O (R01072, EC 2.4.2.14); catalysed by amidophosphoribosyltransferase (purF, PPAT, K00764). Genes: human PPAT; budding yeast ADE4; Arabidopsis ASE1, ASE2, ASE3; E. coli purF.
2) 5-Phosphoribosylamine => 5'-Phosphoribosylglycinamide. ATP + 5-Phosphoribosylamine + Glycine <=> ADP + Orthophosphate + 5'-Phosphoribosylglycinamide (R04144, EC 6.3.4.13); catalysed by phosphoribosylamine---glycine ligase (purD, K01945), phosphoribosylamine--glycine ligase / phosphoribosylglycinamide formyltransferase / phosphoribosylformylglycinamidine cyclo-ligase (GART, K11787), phosphoribosylamine--glycine ligase / phosphoribosylformylglycinamidine cyclo-ligase (ADE5, K11788), fusion protein PurCD (purCD, K13713). Genes: human GART; budding yeast ADE57; Arabidopsis PUR2; E. coli purD.
3) 5'-Phosphoribosylglycinamide => 5'-Phosphoribosyl-N-formylglycinamide. 10-Formyltetrahydrofolate + 5'-Phosphoribosylglycinamide <=> Tetrahydrofolate + 5'-Phosphoribosyl-N-formylglycinamide (R04325, EC 2.1.2.2); catalysed by phosphoribosylglycinamide formyltransferase (K00601), phosphoribosylglycinamide/phosphoribosylaminoimidazolecarboxamide formyltransferase (purNH, K01492), phosphoribosylglycinamide formyltransferase 1 (purN, K11175), phosphoribosylamine--glycine ligase / phosphoribosylglycinamide formyltransferase / phosphoribosylformylglycinamidine cyclo-ligase (GART, K11787). Genes: human GART; budding yeast ADE8; Arabidopsis AT1G31220; E. coli purN. Alternatively: Formate + ATP + 5'-Phosphoribosylglycinamide <=> ADP + Orthophosphate + 5'-Phosphoribosyl-N-formylglycinamide (R06974, EC 6.3.1.21); catalysed by phosphoribosylglycinamide formyltransferase 2 (purT, K08289). Genes: E. coli purT.
4) 5'-Phosphoribosyl-N-formylglycinamide => 2-(Formamido)-N1-(5'-phosphoribosyl)acetamidine. ATP + 5'-Phosphoribosyl-N-formylglycinamide + L-Glutamine + H2O <=> ADP + Orthophosphate + 2-(Formamido)-N1-(5'-phosphoribosyl)acetamidine + L-Glutamate (R04463, EC 6.3.5.3); catalysed by phosphoribosylformylglycinamidine synthase (PFAS, purL, K01952), phosphoribosylformylglycinamidine synthase subunit PurS (purS, K23264), phosphoribosylformylglycinamidine synthase subunit PurQ / glutaminase (purQ, K23265), phosphoribosylformylglycinamidine synthase subunit PurL (purL, K23269), phosphoribosylformylglycinamidine synthase subunit PurSL (purSL, K23270). Genes: human PFAS; budding yeast ADE6; Arabidopsis PUR4; E. coli purL.
5) 2-(Formamido)-N1-(5'-phosphoribosyl)acetamidine => Aminoimidazole ribotide. ATP + 2-(Formamido)-N1-(5'-phosphoribosyl)acetamidine <=> ADP + Orthophosphate + Aminoimidazole ribotide (R04208, EC 6.3.3.1); catalysed by phosphoribosylformylglycinamidine cyclo-ligase (purM, K01933), phosphoribosylamine--glycine ligase / phosphoribosylglycinamide formyltransferase / phosphoribosylformylglycinamidine cyclo-ligase (GART, K11787), phosphoribosylamine--glycine ligase / phosphoribosylformylglycinamidine cyclo-ligase (ADE5, K11788). Genes: human GART; budding yeast ADE57; Arabidopsis PUR5; E. coli purM.
6) Aminoimidazole ribotide => 5-Carboxyamino-1-(5-phospho-D-ribosyl)imidazole. ATP + Aminoimidazole ribotide + HCO3- <=> ADP + Orthophosphate + 5-Carboxyamino-1-(5-phospho-D-ribosyl)imidazole (R07404, EC 6.3.4.18); catalysed by 5-(carboxyamino)imidazole ribonucleotide synthase (purK, K01589). Genes: E. coli purK.
7) 5-Carboxyamino-1-(5-phospho-D-ribosyl)imidazole => 1-(5-Phospho-D-ribosyl)-5-amino-4-imidazolecarboxylate. 5-Carboxyamino-1-(5-phospho-D-ribosyl)imidazole <=> 1-(5-Phospho-D-ribosyl)-5-amino-4-imidazolecarboxylate (R07405, EC 5.4.99.18); catalysed by 5-(carboxyamino)imidazole ribonucleotide mutase (purE, K01588). Genes: E. coli purE.
  Alternative to steps 6-7: Aminoimidazole ribotide => 1-(5-Phospho-D-ribosyl)-5-amino-4-imidazolecarboxylate. 1-(5-Phospho-D-ribosyl)-5-amino-4-imidazolecarboxylate <=> Aminoimidazole ribotide + CO2 (R04209, EC 4.1.1.21); catalysed by phosphoribosylaminoimidazole carboxylase / phosphoribosylaminoimidazole-succinocarboxamide synthase (PAICS, K01587), phosphoribosylaminoimidazole carboxylase (ADE2, K11808). Genes: human PAICS; budding yeast ADE2; Arabidopsis AT2G37690.
8) 1-(5-Phospho-D-ribosyl)-5-amino-4-imidazolecarboxylate => 1-(5'-Phosphoribosyl)-5-amino-4-(N-succinocarboxamide)-imidazole. ATP + 1-(5-Phospho-D-ribosyl)-5-amino-4-imidazolecarboxylate + L-Aspartate <=> ADP + Orthophosphate + 1-(5'-Phosphoribosyl)-5-amino-4-(N-succinocarboxamide)-imidazole (R04591, EC 6.3.2.6); catalysed by phosphoribosylaminoimidazole carboxylase / phosphoribosylaminoimidazole-succinocarboxamide synthase (PAICS, K01587), phosphoribosylaminoimidazole-succinocarboxamide synthase (purC, K01923), fusion protein PurCD (purCD, K13713). Genes: human PAICS; budding yeast ADE1; Arabidopsis PUR7; E. coli purC.
9) 1-(5'-Phosphoribosyl)-5-amino-4-(N-succinocarboxamide)-imidazole => 1-(5'-Phosphoribosyl)-5-amino-4-imidazolecarboxamide. 1-(5'-Phosphoribosyl)-5-amino-4-(N-succinocarboxamide)-imidazole <=> Fumarate + 1-(5'-Phosphoribosyl)-5-amino-4-imidazolecarboxamide (R04559, EC 4.3.2.2); catalysed by adenylosuccinate lyase (purB, ADSL, K01756). Genes: human ADSL; budding yeast ADE13; Arabidopsis AT1G36280, AT4G18440; E. coli purB.
10) 1-(5'-Phosphoribosyl)-5-amino-4-imidazolecarboxamide => 1-(5'-Phosphoribosyl)-5-formamido-4-imidazolecarboxamide. 10-Formyltetrahydrofolate + 1-(5'-Phosphoribosyl)-5-amino-4-imidazolecarboxamide <=> Tetrahydrofolate + 1-(5'-Phosphoribosyl)-5-formamido-4-imidazolecarboxamide (R04560, EC 2.1.2.3); catalysed by phosphoribosylaminoimidazolecarboxamide formyltransferase / IMP cyclohydrolase (purH, K00602), phosphoribosylglycinamide/phosphoribosylaminoimidazolecarboxamide formyltransferase (purNH, K01492). Genes: human ATIC; budding yeast ADE16, ADE17; Arabidopsis AT2G35040; E. coli purH. Alternatively: Formate + ATP + 1-(5'-Phosphoribosyl)-5-amino-4-imidazolecarboxamide <=> ADP + Orthophosphate + 1-(5'-Phosphoribosyl)-5-formamido-4-imidazolecarboxamide (R06975, EC 6.3.4.23); catalysed by 5-formaminoimidazole-4-carboxamide-1-(beta)-D-ribofuranosyl 5'-monophosphate synthetase (purP, K06863).
11) 1-(5'-Phosphoribosyl)-5-formamido-4-imidazolecarboxamide => IMP. IMP + H2O <=> 1-(5'-Phosphoribosyl)-5-formamido-4-imidazolecarboxamide (R01127, EC 3.5.4.10); catalysed by phosphoribosylaminoimidazolecarboxamide formyltransferase / IMP cyclohydrolase (purH, K00602), IMP cyclohydrolase (purO, K11176). Genes: human ATIC; budding yeast ADE16, ADE17; Arabidopsis AT2G35040; E. coli purH.

## Required orthologs, block by block
1) amidophosphoribosyltransferase (purF, PPAT, K00764)
2) phosphoribosylamine---glycine ligase (purD, K01945) or phosphoribosylamine--glycine ligase / phosphoribosylglycinamide formyltransferase / phosphoribosylformylglycinamidine cyclo-ligase (GART, K11787) or phosphoribosylamine--glycine ligase / phosphoribosylformylglycinamidine cyclo-ligase (ADE5, K11788) or fusion protein PurCD (purCD, K13713)
3) phosphoribosylglycinamide formyltransferase (K00601) or phosphoribosylglycinamide formyltransferase 1 (purN, K11175) or phosphoribosylglycinamide formyltransferase 2 (purT, K08289) or phosphoribosylamine--glycine ligase / phosphoribosylglycinamide formyltransferase / phosphoribosylformylglycinamidine cyclo-ligase (GART, K11787) or phosphoribosylglycinamide/phosphoribosylaminoimidazolecarboxamide formyltransferase (purNH, K01492)
4) phosphoribosylformylglycinamidine synthase (PFAS, purL, K01952) or [complex of phosphoribosylformylglycinamidine synthase subunit PurL (purL, K23269) + phosphoribosylformylglycinamidine synthase subunit PurS (purS, K23264) + phosphoribosylformylglycinamidine synthase subunit PurQ / glutaminase (purQ, K23265)] or [complex of phosphoribosylformylglycinamidine synthase subunit PurSL (purSL, K23270) + phosphoribosylformylglycinamidine synthase subunit PurQ / glutaminase (purQ, K23265)]
5) phosphoribosylformylglycinamidine cyclo-ligase (purM, K01933) or phosphoribosylamine--glycine ligase / phosphoribosylglycinamide formyltransferase / phosphoribosylformylglycinamidine cyclo-ligase (GART, K11787) or phosphoribosylamine--glycine ligase / phosphoribosylformylglycinamidine cyclo-ligase (ADE5, K11788)
6) phosphoribosylaminoimidazole carboxylase / phosphoribosylaminoimidazole-succinocarboxamide synthase (PAICS, K01587) or phosphoribosylaminoimidazole carboxylase (ADE2, K11808) or [5-(carboxyamino)imidazole ribonucleotide synthase (purK, K01589), then 5-(carboxyamino)imidazole ribonucleotide mutase (purE, K01588)]
7) phosphoribosylaminoimidazole-succinocarboxamide synthase (purC, K01923) or phosphoribosylaminoimidazole carboxylase / phosphoribosylaminoimidazole-succinocarboxamide synthase (PAICS, K01587) or fusion protein PurCD (purCD, K13713)
8) adenylosuccinate lyase (purB, ADSL, K01756)
9) phosphoribosylaminoimidazolecarboxamide formyltransferase / IMP cyclohydrolase (purH, K00602) or [[phosphoribosylglycinamide/phosphoribosylaminoimidazolecarboxamide formyltransferase (purNH, K01492) or 5-formaminoimidazole-4-carboxamide-1-(beta)-D-ribofuranosyl 5'-monophosphate synthetase (purP, K06863)], then IMP cyclohydrolase (purO, K11176)]

## Logical definition
K00764 (K01945,K11787,K11788,K13713) (K00601,K11175,K08289,K11787,K01492) (K01952,(K23269+K23264+K23265),(K23270+K23265)) (K01933,K11787,K11788) (K01587,K11808,(K01589 K01588)) (K01923,K01587,K13713) K01756 (K00602,((K01492,K06863) K11176))

## Organisms with the complete set
  8454 genomes: Bacteria 7245, Animals 653, Plants 155, Other 142, Fungi 135, Archaea 122, Protists 2
  Including Homo sapiens (human), Mus musculus (house mouse), Drosophila melanogaster (fruit fly), Caenorhabditis elegans (nematode), Saccharomyces cerevisiae (budding yeast), Arabidopsis thaliana (thale cress), Escherichia coli K-12 MG1655, Bacillus subtilis subsp. subtilis 168

## Pathways
  Purine metabolism (map00230)
  Metabolic pathways (map01100)

## References
  Chandel NS. Nucleotide Metabolism. Cold Spring Harb Perspect Biol 13:a040592 (2021) doi:10.1101/cshperspect.a040592
